Organism: Mus musculus

Receptors in cell-cell communication lists:
1. Ffar4 (Free fatty acid receptor 4): listed by MEBOCOST; metabolite receptor; PMID 27489163

Ligand: Eicosapentaenoic acid